Pathway: geranyl diphosphate biosynthesis
Organism: African swine fever virus (strain Badajoz 1971 Vero-adapted) (Ba71V) (ASFV)

Class: Isoprenoid biosynthesis

Sub-pathway: geranyl diphosphate from dimethylallyl diphosphate and isopentenyl diphosphate
Step 1 of 1: Trans-prenyltransferase, gene Ba71V-074, UniProt Q65164, EC 2.5.1.-, 2.5.1.1, 2.5.1.29, 2.5.1.10
  isopentenyl diphosphate + dimethylallyl diphosphate = (2E)-geranyl diphosphate + diphosphate [RHEA:22408]
  isopentenyl diphosphate + (2E)-geranyl diphosphate = (2E,6E)-farnesyl diphosphate + diphosphate [RHEA:19361]
  isopentenyl diphosphate + (2E,6E)-farnesyl diphosphate = (2E,6E,10E)-geranylgeranyl diphosphate + diphosphate [RHEA:17653]
  isopentenyl diphosphate + (2E,6E,10E)-geranylgeranyl diphosphate = (2E,6E,10E,14E)-geranylfarnesyl diphosphate + diphosphate [RHEA:25694]
  Cofactors: Mg(2+)
  Location: Host endoplasmic reticulum. Host membrane; Single-pass membrane protein
  Function: Trans-prenyltransferase that catalyzes the sequential condensation of isopentenyl diphosphate (IPP) with different allylic diphosphates, such as dimethylallyl diphosphate (DMAPP), geranyl diphosphate (GPP), farnesyl diphosphate (FPP) and geranylgeranyl diphosphate (GGPP), farnesyl diphosphate being the best allylic substrate.
